Pathway figure: Summary of the degenerative mechanisms
Paper: Heat Shock Protein 27 Injection Leads to Caspase Activation in the Visual Pathway and Retinal T-Cell Response. Pia Grotegut, et al. Int J Mol Sci. 2021 Jan;22(2):513. PMC7825587, F8
Possible Homo sapiens genes, matched automatically to the figure's text: HSPB1, NFKB1, NFKB2, REL, RELA, RELB, CASP1, CASP2, CASP8, CASP9, CASP14, CASP12, CASP3, CASP4, CASP5, CASP6, CASP7, CASP10, BAX

Caption: Summary of the degenerative mechanisms. HSP27 might act as an extracellular signaling molecule and binds to a receptor. As a result, intrinsic and extrinsic apoptotic mechanisms are activated. The NFκB pathway could also be activated. In addition, an increase in microglia/macrophages as well as T-cells can be observed in the retina.
